Organism: Caenorhabditis elegans

Receptors in cell-cell communication lists:
vab-1 (Ephrin receptor 1): listed by Armingol 2022; Eph receptor signaling; membrane-bound; Ephrin to EphR; literature supported
wrk-1: listed by Armingol 2022; Eph receptor signaling; membrane-bound; Ephrin to Ephrin co-receptor; literature supported

Ligand: vab-2